EC 2.7.1.12: gluconokinase

Reaction catalysed:
- D-gluconate + ATP = 6-phospho-D-gluconate + ADP + H(+)
Other names: gluconate kinase
Class: Transferases (EC 2.-.-.-) > Transferring phosphorus-containing groups (EC 2.7.-.-) > Phosphotransferases with an alcohol group as acceptor (EC 2.7.1.-)
Rhea reactions: D-gluconate + ATP = 6-phospho-D-gluconate + ADP + H(+) (RHEA:19433)
Pathways recorded on its proteins:
- Carbohydrate acid metabolism; D-gluconate degradation (12)
- Carbohydrate acid metabolism; L-idonate degradation (1)

Swiss-Prot proteins (13 in 12 organisms):
- Arabidopsis thaliana (Mouse-ear cress): At2g16790 (Q9SLE0)
- Bacillus licheniformis: gntK (P46834)
- Bacillus subtilis (strain 168): gntK (P12011)
- Dictyostelium discoideum (Social amoeba): DDB_G0284557 (Q54PI5)
- Escherichia coli (strain K12): gntK (P46859), idnK (P39208)
- Gluconobacter oxydans (strain 621H) (Gluconobacter suboxydans): GOX1709 (Q5FQ97)
- Homo sapiens (Human): IDNK (Q5T6J7)
- Mus musculus (Mouse): Idnk (Q8R0J8)
- Rattus norvegicus (Rat): Idnk (Q32PY9)
- Saccharomyces cerevisiae (strain ATCC 204508 / S288c) (Baker's yeast): YDR248C (Q03786)
- Schizosaccharomyces pombe (strain 972 / ATCC 24843) (Fission yeast): SPAC4G9.12 (Q10242)
- Xenopus tropicalis (Western clawed frog) (Silurana tropicalis): idnk (B0BML1)
